Cytoplasmic functions of CARM1
Multifaceted roles of CARM1 beyond histone arginine methylation. Yena Cho, et al. Exp Mol Med. 2025 Oct;57(10). PMC12586622, F5

a Regulation of mRNA decay by CARM1. CARM1 promotes mRNA degradation by methylating HuD, which leads to its dissociation from the 3′ untranslated region of CDKN1A (p21) mRNA, thus destabilizing the transcript. In addition, CARM1 methylates PI3KC2α, promoting its degradation through the ubiquitin–proteasome system. This degradation event subsequently initiates TTC5-mediated tubulin autoregulation through recognition of the nascent N-terminal MREI motif. b Regulation of energy metabolism by CARM1. CARM1 orchestrates metabolic reprogramming through arginine methylation of key metabolic enzymes. CARM1 methylates PKM2, resulting in reduced oxidative phosphorylation and a shift toward aerobic glycolysis. It also inhibits glutamine metabolism by methylating and suppressing MDH1 activity. In the pentose phosphate pathway (PPP), CARM1 methylates RPIA, altering NADPH production and redox balance. This contributes to the adaptive redox homeostasis of tumor cells under oxidative stress. Furthermore, CARM1 methylates DRP1, thereby promoting mitochondrial fission. CARM1 also indirectly affects mitochondrial calcium uptake through regulation of InsP₃R-mediated Ca²⁺ release from the ER. G-6-P, glucose 6-phosphate; NADPH, nicotinamide adenine dinucleotide phosphate (reduced); PEP, phosphoenolpyruvate; R-5-P, ribose 5-phosphate; Ru-5-P, ribulose-5-phosphate

Text mining of the figure suggests these Homo sapiens genes: TTC5, RPIA, MDH1
